Pathway figure: Pathway participation of significantly changed proteins
Paper: Proteomics to reveal metabolic network shifts towards lipid accumulation following nitrogen deprivation in the diatom Phaeodactylum tricornutum. Zhi-Kai Yang, et al. J Appl Phycol. 2014;26(1):73-82. PMC3918386, Fig. 2
Possible Homo sapiens genes, matched automatically to the figure's text: MAPK12, MAPK10, MAPK3, MAPK1, MAPK13, MAPK14, MAPK8, MAPK9, MAPK11

Caption: Pathway participation of significantly changed proteins. Proteins identified were mapped to KEGG pathways, and those involved in the pathways were assigned KEGG IDs. Each node represents a single protein indicated by PHATRDRAFT ID, and different colors represent the differential expression changes at the protein level. All first degree interactions and second degree interactions that allow the connection of two identified proteins are included in the figure
